ANKRD9 (Homo sapiens): relations recorded in Comparative Toxicogenomics Database
Gene-to-gene relations here were derived automatically, often by joining two papers through a shared chemical. They need not mean that one gene acts on the other.

ANKRD9 has its expression controlled by NOG [PMID 27188386].
ANKRD9 is affected by N(alpha)-methyl-L-tryptophan [PMID 31054353]; N-methyl-4-phenylpyridinium [PMID 24810058]; aristolochic acid A [PMID 33212167]; benzo[a]pyrene [PMID 27901495]; bisphenol A [PMID 27685785, 32156529, 33243503]; bortezomib [PMID 20977926]; cadmium atom [PMID 35301059, 37325564]; cisplatin [PMID 27594783]; copper(II) sulfate [PMID 19549813]; cyclosporin A [PMID 25562108]; dicrotophos [PMID 28302478]; dioxygen [PMID 26516004]; dorsomorphin [PMID 27188386]; doxorubicin [PMID 29803840]; leflunomide [PMID 28988120]; methyl methanesulfonate [PMID 23649840]; phenylmercury acetate [PMID 26272509, 27188386]; sunitinib [PMID 31533062]; temozolomide [PMID 31758290]; thimerosal [PMID 27188386]; valproic acid [PMID 25979313, 29154799].